Curated chemical-gene interactions, Comparative Toxicogenomics Database
Organism: Mus musculus

The compound results in increased activity of protein:
- Casp3 (PMID 10653524)

The compound results in increased expression of protein:
- Hmox1 (PMID 23942037)

Interactions in context:
- acetyl-aspartyl-glutamyl-valyl-aspartal inhibits the reaction [the compound results in increased activity of CASP3 protein] (PMID 10653524)
- the compound inhibits the reaction [FASL protein results in increased activity of CASP3 protein] (PMID 10203695)
- the compound inhibits the reaction [FASL protein results in increased activity of CASP8 protein] (PMID 10203695)
- the compound inhibits the reaction [Tetrachlorodibenzodioxin results in increased activity of [FOS protein co-treated with JUN protein]] (PMID 10692565)
- the compound inhibits the reaction [Lipopolysaccharides results in increased expression of IL1B mRNA] (PMID 8186192)
- the compound inhibits the reaction [Lipopolysaccharides results in increased expression of IL6 mRNA] (PMID 8186192)
- the compound inhibits the reaction [Calcium results in increased expression of KRT1 mRNA] (PMID 12069687)
- the compound affects the reaction [bisphenol A affects the expression of NPY mRNA] (PMID 32960947)
- the compound inhibits the reaction [Benzoyl Peroxide results in increased activity of ODC1 protein] (PMID 2105358)
- the compound affects the reaction [[9,10-Dimethyl-1,2-benzanthracene co-treated with Tetradecanoylphorbol Acetate] affects the expression of PCNA protein] (PMID 25770929)
- the compound inhibits the reaction [POR protein affects the reaction [Benzo(a)pyrene results in increased chemical synthesis of benzo(a)pyrene-7,8-dihydrodiol-9,10-epoxide-DNA]] (PMID 28111842)
- the compound inhibits the reaction [Lipopolysaccharides results in increased expression of TNF mRNA] (PMID 8186192)

Effects on cell and tissue processes:
- Acetylcysteine inhibits the reaction [the compound results in increased apoptotic process], in Liver, Lymphoid Tissue, Cell Line (PMID 10653524)
- the compound inhibits the reaction [Adenosine Triphosphate results in increased apoptotic process], in Peritoneal Cavity, Macrophages, Cells, Cultured (PMID 18984060)
- the compound inhibits the reaction [FASL protein results in increased apoptotic process], in Neuroglia, Cell Line, Tumor (PMID 10203695)
- the compound inhibits the reaction [Thapsigargin results in increased apoptotic process], in Pancreas, Cell Line, Tumor (PMID 9541492)
- the compound results in increased apoptotic process, in Liver, Lymphoid Tissue, Cell Line (PMID 10653524)
- the compound analog results in increased cell death, in Breast, Cell Line, Tumor (PMID 18610748)
- the compound results in increased cell death, in Astrocytes, Cells, Cultured (PMID 17663482)
- the compound results in increased cell death, in Breast, Cell Line, Tumor (PMID 18610748)
- the compound results in decreased cell differentiation, in B-Lymphocytes, Cells, Cultured (PMID 7928003)
- the compound analog results in decreased cell population proliferation, in Breast, Cell Line, Tumor (PMID 18610748)
- the compound results in decreased cell population proliferation, in Breast, Cell Line, Tumor (PMID 18610748)
- the compound results in decreased cell population proliferation, in B-Lymphocytes, Cells, Cultured (PMID 7928003)
- the compound inhibits the reaction [POR protein affects the reaction [Benzo(a)pyrene results in increased cellular response to DNA damage stimulus]], in Liver (PMID 28111842)
- the compound promotes the reaction [sodium arsenite affects cellular response to sodium arsenite], in Connective Tissue Cells, Cell Line (PMID 8836877)
- the compound promotes the reaction [sodium arsenite affects cellular response to stress], in Connective Tissue Cells, Cell Line (PMID 8836877)
- the compound results in decreased lymphocyte activation, in B-Lymphocytes, Cells, Cultured (PMID 7928003)
- the compound results in increased membrane lipid catabolic process, in Liver, Lymphoid Tissue, Cell Line (PMID 10653524)
- the compound results in increased positive regulation of cell death, in Microglia, Cell Line (PMID 23942037)
- the compound affects regulation of cell size, in B-Lymphocytes, Cells, Cultured (PMID 7928003)
- the compound inhibits the reaction [Hydrogen Peroxide results in increased regulation of cell size], in B-Lymphocytes, Cells, Cultured (PMID 7928003)
- Acetylcysteine inhibits the reaction [the compound affects regulation of mitochondrial membrane potential], in Liver, Lymphoid Tissue, Cell Line (PMID 10653524)
- the compound affects regulation of mitochondrial membrane potential, in Liver, Lymphoid Tissue, Cell Line (PMID 10653524)
- the compound affects regulation of mitochondrial membrane potential, in Astrocytes, Cells, Cultured (PMID 17663482)
- the compound inhibits the reaction [Acetylcholine affects relaxation of vascular associated smooth muscle], in Arteries (PMID 22467300)

Compound: Masoprocol (MeSH D009637)
